anthocyanidin sambubioside biosynthesis

Organisms with evidence: Arabidopsis thaliana, Matthiola incana
Source: PlantCyc 17.0

Steps:
1. cyanidin-3-O-β-D-glucoside + UDP-α-D-xylose => cyanidin 3-O-β-D-sambubioside + UDP + H+ (EC 2.4.2.51; RXN-15326)
   enzyme: cyanidin 3-O-glucoside 2-O"-xylosyltransferase [Arabidopsis thaliana], encoded by UGT79B1; evidence: PMID 21899608. Note: Utilizing independent component analysis (ICA) and transcriptome coexpression analyses identified candidate genes for anthocyanin modification and biosynthesis in Arabidopsis thaliana. The gene At5g54060 was found to encode for a anthocyanidin/flavonol 3-O-glucoside 2"-O-xylosyltransferase (UGT79B1). The function as cyanidin 3-O-glucoside 2"-O-xylosyltransferase was confirmed in vivo by using transposon-tagged lines of Arabidopsis, i.e. ugt79B1 which had the gene knocked out and showed no accumulation of anthocyanins. The phenotype of ugt79B1 could be complemented by transforming the lines with the UGT79B1 gene. The cyanidin 3-O-glucoside 2"-O-xylosyltransferase function was also tested in vitro as recombinant expressed protein in E. coli and the conversion of cyanidin-3-O-β-D-glucoside to cyanidin 3-O-[2"-O-(xylosyl) glucoside with UDP-α-D-xylose as the only accepted sugar donor demonstrated.
   enzyme: cyanidin 3-O-glucoside 2''-O-xylosyltransferase [Matthiola incana], gene not recorded (protein anthocyanidin 3-O-glucoside 2''-O-xylosyltransferase); inhibited by copper sulfate, iron(II) sulfate, zinc dichloride, 2-methoxyethanol, cobalt chloride. Note: The enzymatic activity of an anthocyanidin 3-O-glucoside 2''-O-xylosyltransferase was detected in petals of Matthiola incana (genetic line 06). It could be shown that the anthocyanidin 3-O-glucoside 2''-O-xylosyltransferase was able to transfer the xylosyl moiety to the 2"-position of the glucose attached to 3-C of the anthocyanidin C-ring. The unpurified protein was able to convert cyanidin-3-O-β-D-glucoside to cyanidin 3-O-β-D-sambubioside with a specific activity of 0.03 umol/mg/min. The enzyme exhibited the same efficiency towards pelargonidin-3-O-β-D-glucoside and delphinidin-3-O-β-D-glucoside forming pelargonidin 3-O-β-D-sambubioside and delphinidin 3-O-β-D-sambubioside, respectively. However, only cyanidin- and pelargonidin 3-O-glucoside and sambubioside as well as their acylated derivatives have been shown to occur in the various genetic lines of Matthiola incana [PMID 8722092, 7766384]. The anthocyanidin 3-O-glucoside 2''-O-xylosyltransferase from Matthiola incana only accepted UDP-α-D-xylose as sugar donor and 3-O-glucosylated and acylated anthocyanidins as substrates. The enzyme activity and accumulation of anthocyanidin 3-O sambubioside in developing flowers runs in parallel underlining the molecular function of the protein. The highest activity was observed at stage 4 (petals unrolled but not yet unfolded - ) and declined steadily from there to stage 8 (old and flaccid flower) indicating further metabolism of the formed anthocyanidin 3-O-sambubioside.
2. cyanidin 3-O-β-D-sambubioside + UDP-α-D-glucose => cyanidin 5-O-β-D-glucoside 3-O-β-D-sambubioside + UDP (EC 2.4.1.295; RXN-16780)
   enzyme: cyanidin 3-O-sambubioside 5-O-glucosyltransferase [Matthiola incana], gene not recorded (protein anthocyanidin 3-O-sambubioside 5-O-glucosyltransferase); inhibited by zinc dichloride, copper sulfate, 2-methoxyethanol. Note: The enzymatic activity of an anthocyanidin 3-O-sambubioside 5-O-glucosyltransferase was detected in petals of Matthiola incana. It could be shown that the anthocyanidin 3-O-sambubioside 5-O-glucosyltransferase was able to transfer the glucosyl moiety to the 5-position of the anthocyanidin A-ring. The unpurified protein was able to convert cyanidin 3-O-β-D-sambubioside to cyanidin 5-O-β-D-glucoside 3-O-β-D-sambubioside with a specific activity of 0.05 umol/mg/min. The enzyme exhibited the same efficiency towards pelargonidin 3-O-β-D-sambubioside forming pelargonidin 5-O-β-D-glucoside 3-O-β-D-sambubioside in the process. Only genetic lines of Matthiola incana dominantly expressing gene 1 (wild type allele 1+) were able to exhibit the anthocyanidin 3-O-sambubioside 5-O-glucosyltransferase activity indicating that this gene is probably encoding for the protein. The anthocyanidin 3-O-sambubioside 5-O-glucosyltransferase from Matthiola incana only accepted UDP-α-D-glucose and with about 40% efficiency thymidine 5'diphosphoglucose as sugar donors and anthocyanidin 3-O-sambubioside and acylated derivatives thereof as substrates. The enzyme activity and accumulation of anthocyanidin 3-O sambubioside 5-O-glucoside in developing flowers correlates with each other underlining the molecular function of the protein. The highest activity was observed at stage 5 (petals opening - ) and stayed at this level indicating that the anthocyanidin 3-O sambubioside 5-O-glucoside are not further metabolized.
3. pelargonidin-3-O-β-D-glucoside + UDP-α-D-xylose => pelargonidin 3-O-β-D-sambubioside + UDP + H+ (EC 2.4.2.51; RXN-16777)
   enzyme: pelargonidin 3-O-glucoside 2''-O-xylosyltransferase [Matthiola incana], gene not recorded (protein anthocyanidin 3-O-glucoside 2''-O-xylosyltransferase). Note: The enzymatic activity of an anthocyanidin 3-O-glucoside 2''-O-xylosyltransferase was detected in petals of Matthiola incana (genetic line 06). It could be shown that the anthocyanidin 3-O-glucoside 2''-O-xylosyltransferase was able to transfer the xylosyl moiety to the 2"-position of the glucose attached to 3-C of the anthocyanidin C-ring. The unpurified protein was able to convert cyanidin-3-O-β-D-glucoside to cyanidin 3-O-β-D-sambubioside with a specific activity of 0.03 umol/mg/min. The enzyme exhibited the same efficiency towards pelargonidin-3-O-β-D-glucoside and delphinidin-3-O-β-D-glucoside forming pelargonidin 3-O-β-D-sambubioside and delphinidin 3-O-β-D-sambubioside, respectively. However, only cyanidin- and pelargonidin 3-O-glucoside and sambubioside as well as their acylated derivatives have been shown to occur in the various genetic lines of Matthiola incana [PMID 8722092, 7766384]. The anthocyanidin 3-O-glucoside 2''-O-xylosyltransferase from Matthiola incana only accepted UDP-α-D-xylose as sugar donor and 3-O-glucosylated and acylated anthocyanidins as substrates. The enzyme activity and accumulation of anthocyanidin 3-O sambubioside in developing flowers runs in parallel underlining the molecular function of the protein. The highest activity was observed at stage 4 (petals unrolled but not yet unfolded - ) and declined steadily from there to stage 8 (old and flaccid flower) indicating further metabolism of the formed anthocyanidin 3-O-sambubioside.
4. pelargonidin 3-O-β-D-sambubioside + UDP-α-D-glucose => pelargonidin 5-O-β-D-glucoside 3-O-β-D-sambubioside + UDP (EC 2.4.1.295; RXN-16779)
   enzyme: pelargonidin 3-O-sambubioside 5-O-glucosyltransferase [Matthiola incana], gene not recorded (protein anthocyanidin 3-O-sambubioside 5-O-glucosyltransferase); inhibited by 2-methoxyethanol, copper sulfate, zinc dichloride. Note: The enzymatic activity of an anthocyanidin 3-O-sambubioside 5-O-glucosyltransferase was detected in petals of Matthiola incana. It could be shown that the anthocyanidin 3-O-sambubioside 5-O-glucosyltransferase was able to transfer the glucosyl moiety to the 5-position of the anthocyanidin A-ring. The unpurified protein was able to convert cyanidin 3-O-β-D-sambubioside to cyanidin 5-O-β-D-glucoside 3-O-β-D-sambubioside with a specific activity of 0.05 umol/mg/min. The enzyme exhibited the same efficiency towards pelargonidin 3-O-β-D-sambubioside forming pelargonidin 5-O-β-D-glucoside 3-O-β-D-sambubioside in the process. Only genetic lines of Matthiola incana dominantly expressing gene 1 (wild type allele 1+) were able to exhibit the anthocyanidin 3-O-sambubioside 5-O-glucosyltransferase activity indicating that this gene is probably encoding for the protein. The anthocyanidin 3-O-sambubioside 5-O-glucosyltransferase from Matthiola incana only accepted UDP-α-D-glucose and with about 40% efficiency thymidine 5'diphosphoglucose as sugar donors and anthocyanidin 3-O-sambubioside and acylated derivatives thereof as substrates. The enzyme activity and accumulation of anthocyanidin 3-O sambubioside 5-O-glucoside in developing flowers correlates with each other underlining the molecular function of the protein. The highest activity was observed at stage 5 (petals opening - ) and stayed at this level indicating that the anthocyanidin 3-O sambubioside 5-O-glucoside are not further metabolized.
5. delphinidin-3-O-β-D-glucoside + UDP-α-D-xylose => delphinidin 3-O-β-D-sambubioside + UDP + H+ (EC 2.4.2.51; RXN-16778)
   enzyme: delphinidin 3-O-glucoside 2''-O-xylosyltransferase [Matthiola incana], gene not recorded (protein anthocyanidin 3-O-glucoside 2''-O-xylosyltransferase). Note: The enzymatic activity of an anthocyanidin 3-O-glucoside 2''-O-xylosyltransferase was detected in petals of Matthiola incana (genetic line 06). It could be shown that the anthocyanidin 3-O-glucoside 2''-O-xylosyltransferase was able to transfer the xylosyl moiety to the 2"-position of the glucose attached to 3-C of the anthocyanidin C-ring. The unpurified protein was able to convert cyanidin-3-O-β-D-glucoside to cyanidin 3-O-β-D-sambubioside with a specific activity of 0.03 umol/mg/min. The enzyme exhibited the same efficiency towards pelargonidin-3-O-β-D-glucoside and delphinidin-3-O-β-D-glucoside forming pelargonidin 3-O-β-D-sambubioside and delphinidin 3-O-β-D-sambubioside, respectively. However, only cyanidin- and pelargonidin 3-O-glucoside and sambubioside as well as their acylated derivatives have been shown to occur in the various genetic lines of Matthiola incana [PMID 8722092, 7766384]. The anthocyanidin 3-O-glucoside 2''-O-xylosyltransferase from Matthiola incana only accepted UDP-α-D-xylose as sugar donor and 3-O-glucosylated and acylated anthocyanidins as substrates. The enzyme activity and accumulation of anthocyanidin 3-O sambubioside in developing flowers runs in parallel underlining the molecular function of the protein. The highest activity was observed at stage 4 (petals unrolled but not yet unfolded - ) and declined steadily from there to stage 8 (old and flaccid flower) indicating further metabolism of the formed anthocyanidin 3-O-sambubioside.

Genes (1): UGT79B1

Identifier: PWY-7678
Pathway class: Metabolic Clusters; Anthocyanin Biosynthesis
Linked pathways: delphinidin-3-O-β-D-glucoside -> anthocyanin biosynthesis (delphinidin 3-O-glucoside); cyanidin-3-O-β-D-glucoside -> anthocyanin biosynthesis; pelargonidin-3-O-β-D-glucoside -> anthocyanin biosynthesis
Expected taxonomic range: Magnoliopsida
References: PMID 24792223, 17015246, 16777160, 11985855, 1367876, 7766167, 21899608, 11830144, 18037731, 8722092, 7766384

Summary:
Anthocyanins are a group of vacuolar pigments which contribute in plants to color and color pattern in flowers which are not only an attractant for pollinators but also an important traits in ornamental plants. The unstable aglycone anthocyanins are stabilized by 3-O-glucosylation, forming anthocyanidin 3-O-β-D-glucosides which are prerequisite for further decoration of the anthocyanidin skeleton via glycosylation, acylation and methylation. Such modifications significantly determine stability, bioavailability and various pharmacological activities of the particular anthocyanidins (summarized in [PMID 24792223]).The latter comprise the potential of anthocyanins to promote health issues such as prevention of obesity, strengthening the cardiovascular system and exhibiting anti-inflammatory and anti-cancer effects [PMID 17015246]. Anthocyanidins may occur as sambubioside, i.e. diglucosides which contain a xylose attached to the 2''-O-position of the 3-O-glucose moiety of anthocyanidins. Such anthocyanidin sambubiosides and acylated derivatives thereof have been found in a number of plants from different families such as Rosaceae (Rubus occidentalis), Brassicaceae (Lobularia maritima -; Matthiola incana - [PMID 8722092, 7766384]; Lunaria annua, Cheiranthus cheiri - [PMID 16777160]; Raphanus sativus - [PMID 11985855]), Adoxaceae (Sambucus canadensis) [PMID 1367876, 7766167] and Theaceae (Camellia reticulata) [PMID 18037731]. In addition to that, anthocyanidin 3-O-sambubiosides have been found in Arabidopsis thaliana [PMID 21899608] (see anthocyanidin modification (Arabidopsis)) which are part of an bigger pathway towards the main anthocyanidin found in this plant, i.e. Arabidopsis anthocyanidin 11 [PMID 11830144]. The two reaction steps towards anthocyandin 3-O-sambubioside 5-O-glucoside have been investigated in detail in petals of various genetic lines of Matthiola incana. It could be shown that the formation of the anthocyanidin 3-O-glucosides is a prerequisite for the xylolysation taking place at the 2''-O-position of the glucose attached to the 3-position at the C-ring of the anthocyanidin skeleton. The latter reaction is catalyzed by an anthocyanidin 3-O-glucoside 2''-O-xylosyltransferase which is very specific for UDP-α-D-xylose as sugar donor and 3-O-glucosylated and acylated anthocyanidins as substrates. Moreover, the enzymes activity coincides with the accumulation pattern of the formed anthocyanidin 3-O-sambubiosides at the developmental stage 4 of the petals (petals unrolled but not yet unfolded - ). The second pathway reaction is the 5-O-glucosylation at the A-ring of the anthocyanidin sambubioside molecule catalyzed by the anthocyanidin 3-O-sambubioside 5-O-glucosyltransferase with a high preference for UDP-α-D-glucose as sugar donor and anthocyanidin 3-O-sambubioside and acylated derivatives thereof as substrates. The finding that acylated anthocyanidin 3-O-glucosides are even better substrates for the anthocyanidin 3-O-sambubioside 5-O-glucosyltransferase than anthocyanidin 3-O-sambubioside may indicate that acylation precedes 5-O-glucosylation (see also anthocyanidin acylglucoside and acylsambubioside biosynthesis). Both enzymes can operate on pelargonidin-, cyanidin-, and delphinidin 3-O-glucosides and 3--O-sambubiosides, respectively, however only pelargonidin- and cyanidin sambubiosides have been found in Matthiola incana.
